Curated chemical-gene interactions, Comparative Toxicogenomics Database
Organism: Rattus norvegicus

Effects on cell and tissue processes:
- the compound inhibits the reaction [Ethanol results in increased membrane lipid catabolic process], in Microsomes, Liver (PMID 2634830)
- the compound inhibits the reaction [Hydrogen Peroxide results in increased membrane lipid catabolic process], in Microsomes, Liver (PMID 2634830)
- the compound inhibits the reaction [NADP results in increased membrane lipid catabolic process], in Microsomes, Liver (PMID 2634830)

Compound: 2-methyl-2,4-thiazolidine dicarboxylate (MeSH C014107)
